Possible Homo sapiens genes, matched automatically to the figure's text: NUP85, NUP133, RAD1

Caption: Common symbiosis signalling pathway in T. cordifolia. The figure (Created with BioRender.com) indicates the key genes of common symbiosis signalling pathway and the fill name of genes is provided in the Supplementary Table S16. Genes in pink indicates genes only with positive selection, yellow indicates genes showing only amino acid substitutions, blue indicates genes with two signatures, and green indicates genes with all three signatures of adaptive evolution
Paper: Genome sequencing and functional analysis of a multipurpose medicinal herb Tinospora cordifolia (Giloy). Shruti Mahajan, et al. Sci Rep. 2024;14(NA). PMC10837142, F6
Pathway figure: Common symbiosis signalling pathway in T
